A biochemical reaction

## Equation
trans,trans-Farnesyl diphosphate <=> Longifolene + Diphosphate

## Compounds
* Diphosphate (C00013, H4P2O7)
* trans,trans-Farnesyl diphosphate (C00448, C15H28O7P2)
* Longifolene (C09699, C15H24)

## Substrate-product pairs
* trans,trans-Farnesyl diphosphate / Longifolene (RC02181)

## Pathways
* Sesquiterpenoid and triterpenoid biosynthesis (map00909)
* Metabolic pathways (map01100)

The reaction described above: (2E,6E)-farnesyl-diphosphate diphosphate-lyase (longifolene-forming)
KEGG reaction R08542

## Enzymes
* longifolene synthase (EC 4.2.3.58)

## Orthologs
* longifolene/alpha-longipinene synthase (TPS-LON, K14185)

## Cross-references
* RHEA: 25467
